Top1 (topoisomerase (DNA) I)
Mus musculus, PhosphoSitePlus regulatory sites

Protein type: EC 5.99.1.2; Isomerase; Nucleolus; Oncoprotein
UniProt: Q04750

Modified sites with a known effect (1):
- Y270 phosphorylation: AKMLDHEyTTKEIFR | domain Topoisom_I_N | function: enzymatic activity, induced | note: phosphorylation of this site stimulates the TOP1 isomerase function | PMID 15448168
